ahctf1 (ZFIN:ZDB-GENE-070521-2)
GO-CAM causal activity model. Organism: Danio rerio.

Annotated activities:
- ahctf1 acts causally upstream of or within nuclear pore complex assembly [PMID 18974873]
- ahctf1 acts causally upstream of or within digestive tract development [PMID 9007249]